Curated chemical-gene interactions, Comparative Toxicogenomics Database
Organism: Homo sapiens

The compound results in decreased susceptibility to protein:
- LEP (PMID 11342529)

Interactions in context:
- the compound inhibits the reaction [Bucladesine inhibits the reaction [Lipopolysaccharides results in increased expression of BAX protein]] (PMID 16822680)
- the compound inhibits the reaction [Bucladesine inhibits the reaction [Lipopolysaccharides results in decreased expression of BCL2 protein]] (PMID 16822680)
- the compound inhibits the reaction [LEP protein results in increased expression of CCL2] (PMID 11342529)
- [8-bromoadenosine-3',5'-cyclic monophosphorothioate co-treated with the compound] inhibits the reaction [N(6)-benzoyl-cyclic AMP inhibits the reaction [Tobacco Smoke Pollution analog results in increased secretion of CXCL8 protein]] (PMID 22363678)
- the compound inhibits the reaction [LEP protein results in increased chemical synthesis of Reactive Oxygen Species] (PMID 11342529)
- the compound inhibits the reaction [lipopolysaccharide, Escherichia coli O111 B4 results in increased expression of SELE protein] (PMID 8780174)
- the compound inhibits the reaction [Tetradecanoylphorbol Acetate results in increased expression of SELE protein] (PMID 8780174)
- the compound inhibits the reaction [TNF protein results in increased expression of SELE mRNA] (PMID 8780174)
- the compound inhibits the reaction [TNF protein results in increased expression of SELE protein] (PMID 8780174)
- the compound inhibits the reaction [TNF protein results in increased secretion of SELE mRNA] (PMID 8780174)

Effects on cell and tissue processes:
- the compound inhibits the reaction [Bucladesine inhibits the reaction [Lipopolysaccharides results in increased apoptotic DNA fragmentation]], in Human Umbilical Vein Endothelial Cells (PMID 16822680)
- the compound inhibits the reaction [Bucladesine inhibits the reaction [TNF results in increased apoptotic DNA fragmentation]], in Human Umbilical Vein Endothelial Cells (PMID 16822680)

Compound: adenosine-3',5'-cyclic phosphorothioate (MeSH C016957)
